Possible Homo sapiens genes, matched automatically to the figure's text: SMAD1, SMAD5, SMAD7

Caption: Model of SMAD7 role in control of blood vessel calibre (see text for explanation). (Modified from .)
Paper: Vascularization of the developing chick limb bud: role of the TGFβ signalling pathway. Neil Vargesson. J Anat. 2003 Jan;202(1):93-103. PMC1571066, F5
Pathway figure: Model of SMAD7 role in control of blood vessel calibre (see text for explanation)
